L-homocysteine biosynthesis in Haloquadratum walsbyi (strain DSM 16790 / HBSQ001)

Class: Amino-acid biosynthesis

Sub-pathway: L-homocysteine from S-adenosyl-L-homocysteine
Step 1 of 1: Adenosylhomocysteinase, gene ahcY (HQ_3414A), UniProt Q18EV6, EC 3.13.2.1
  S-adenosyl-L-homocysteine + H2O = L-homocysteine + adenosine [RHEA:21708]
  Cofactors: NAD(+)
  Location: Cytoplasm
  Evidence for the pathway: by sequence model
